TNFRSF11B (tumor necrosis factor receptor superfamily, member 11b)
Signalling relations curated in SPIKE. Organism: Homo sapiens.

Member of: TRAILR (family)